Betalain biosynthesis (pathway)

ModelSEED model template for Gram-positive bacteria, version 7. Each reaction is followed by the functional roles that bring it into a model.

UDP-glucose + Betanidin <=> UDP + Gomphrenin-I (rxn13960; conditional)
UDP-glucose + Betanidin <=> UDP + Betanin (rxn14075; conditional)
UDPglucuronate + Betanin <=> UDP + Amaranthin (rxn13970; conditional)
Amaranthin + 1-Feruloyl-D-glucose <=> D-Glucose + Celosianin II (rxn14335; conditional)
Betanin + 1-Feruloyl-D-glucose <=> D-Glucose + Lampranthin II (rxn14211; conditional)